# fibroblast growth factor 21
KEGG ortholog K22429
Symbol: FGF21

[Pathways]
MAPK signaling pathway (map04010)
Ras signaling pathway (map04014)
Rap1 signaling pathway (map04015)
Calcium signaling pathway (map04020)
PI3K-Akt signaling pathway (map04151)
Integrated stress response (ISR) signaling pathway (map04156)
Thermogenesis (map04714)
Regulation of actin cytoskeleton (map04810)
Pathways in cancer (map05200)
Melanoma (map05218)
Breast cancer (map05224)
Gastric cancer (map05226)

[Functional classification]
KEGG Orthology (KO) > Brite Hierarchies > Protein families: signaling and cellular processes > Cytokines and neuropeptides
KEGG Orthology (KO) > Brite Hierarchies > Protein families: signaling and cellular processes > Glycosaminoglycan binding proteins
Cytokines and neuropeptides > Cytokines > Growth factors (RTK binding)
Glycosaminoglycan binding proteins > Heparan sulfate / Heparin > Growth factors/receptors

[Genes in model organisms]
Homo sapiens (human): FGF21
Mus musculus (house mouse): Fgf21
Rattus norvegicus (rat): Fgf21
Danio rerio (zebrafish): fgf21

[Cross-references]
GO: 0005104

[References]
Nishimura T et al. Identification of a novel FGF, FGF-21, preferentially expressed in the liver. Biochim Biophys Acta 1492:203-6 (2000) doi:10.1016/S0167-4781(00)00067-1
